formate dehydrogenase
EC 1.17.1.9
Class: Oxidoreductases > Acting on CH or CH2 groups > With NAD+ or NADP+ as acceptor
Systematic name: formate:NAD+ oxidoreductase
Also called: formate-NAD+ oxidoreductase; FDH I; FDH II; N-FDH; formic hydrogen-lyase; formate hydrogenlyase; hydrogenlyase; NAD+-linked formate dehydrogenase; NAD+-dependent formate dehydrogenase; formate dehydrogenase (NAD+); NAD+-formate dehydrogenase; formate benzyl-viologen oxidoreductase; formic acid dehydrogenase

## Reaction
formate + NAD+ = CO2 + NADH

## Reactions in KEGG
Formate + NAD+ <=> H+ + CO2 + NADH (R00519)

## Substrates
formate; NAD+

## Products
CO2; NADH

## Pathways
Glyoxylate and dicarboxylate metabolism (map00630)
Methane metabolism (map00680)
Metabolic pathways (map01100)
Microbial metabolism in diverse environments (map01120)

## Comment
The enzyme from most aerobic organisms is devoid of redox-active centres but that from the proteobacterium Methylosinus trichosporium contains iron-sulfur centres, flavin and a molybdenum centre [3]. Together with EC 1.12.1.2 hydrogen dehydrogenase, forms a system previously known as formate hydrogenlyase.

## Orthologs
formate dehydrogenase subunit delta (fdsD, K00126)
formate dehydrogenase (FDH, K00122): budding yeast FDH1; Arabidopsis FDH
formate dehydrogenase major subunit (fdoG, fdhF, K00123): E. coli fdoG
formate dehydrogenase beta subunit (fdwB, K22515)

## History
EC 1.17.1.9 created 1961 as EC 1.2.1.2, transferred 2017 to EC 1.17.1.9

## References
DAVISON DC. Studies on plant formic dehydrogenase. Biochem J 49:520-6 (1951) PMID:14886318
Quayle JR. Formate dehydrogenase. Methods Enzymol 9:360-364 (1966)
Jollie DR and Lipscomb JD. Formate dehydrogenase from Methylosinus trichosporium OB3b. Purification and spectroscopic characterization of the cofactors. J Biol Chem 266:21853-63 (1991) PMID:1657982
